One subsystem of iECDH1ME8569_1439, a genome-scale metabolic model of Escherichia coli DH1: 2 reactions.
The model file names no subsystems; reactions are grouped by the subsystem or pathway that their identifiers have in BiGG, VMH, KEGG or MetaCyc, so a group may be only a fragment of its pathway.

Boundary reactions, extracellular space, leaves the system: L-Malate; Pyruvate.

Subsystem: C4 photosynthetic carbon assimilation cycle, NADP-ME type